Regulator: FFAR4
Type: protein
Organism: Homo sapiens
Identifier: Q5NUL3
Protein name: Free fatty acid receptor 4

Targets:
- FFAR4 up-regulates the activity of GNA14 by binding. PMID 31160049
- FFAR4 up-regulates the activity of GNAI1 by binding. PMID 31160049
- FFAR4 up-regulates the activity of GNAI3 by binding. PMID 31160049
- FFAR4 up-regulates the activity of GNAL by binding. PMID 31160049
- FFAR4 up-regulates the activity of GNAO1 by binding. PMID 31160049
- FFAR4 up-regulates the activity of GNAQ by binding. PMID 31160049
- FFAR4 up-regulates the activity of GNAS by binding. PMID 31160049
- FFAR4 up-regulates the activity of GNAZ by binding. PMID 31160049